Caption: Metabolic pathway for biosynthesis of retinal in R. toruloides. These genes are organized into three functional modules: (i) the MVA module, comprising ERG10, ERG13, HMG1, and IDI1 for enhanced precursor supply; (ii) the carotenoid module, including BTS1, CARRP, and CARB for β-carotene synthesis; and (iii) the retinal module, consisting of the BCO for the oxidative cleavage of β-carotene into retinal. G6P, glucose-6-phosphate; F6P, fructose-6-phosphate; DAHP, 3-deoxy-arabino-heptulonate-7-phosphate; LPA, lysophosphatidic acid; PA, phosphatidic acid; DAG, diacylglycerol; TAG, triacylglycerol; FFA, free fatty acid; ERG10, acetoacetyl-CoA thiolase; ERG13, hydroxymethylglutaryl-CoA synthase; HMG1, hydroxymethylglutaryl-CoA reductase; IDI1, isoprene diphosphate isomerase; ERG20, bifunctional FPP synthase; BTS1, geranylgeranyl diphosphate synthase; BCO, β-carotene 15,15′-dioxygenase; CARRP, bifunctional lycopene cyclase/phytoene synthase; CARB, phytoene dehydrogenase; TGL, triacylglycerol lipase; HMG-CoA, hydroxymethylglutaryl-CoA; IPP, isopentenyl pyrophosphate; DMAPP, dimethylallyl diphosphate; GPP, geranyl pyrophosphate; FPP, farnesyl pyrophosphate; GGPP, geranylgeranyl pyrophosphate. Dashed arrows represent multi-step pathways; red X indicates the targeted deletion of the corresponding gene
Paper: Metabolic Engineering of Rhodotorula toruloides for Biosynthesis of Retinal. Huihui Qiu, et al. J Fungi (Basel). 2026 Apr;12(4). PMC13118192, F1
Pathway figure: Metabolic pathway for biosynthesis of retinal in R
